FGFR3b ligand binding and activation
Signed pathway graph from Reactome. Organism: Homo sapiens.

ATP activates or gives rise to (+) Activated FGFR3b homodimer bound to FGF; ADP
Activated FGFR complexed with phosphorylated FRS2, GRB2  and CBL inhibits (-) FGFR3b homodimer bound to FGF
FGFR3b homodimer activates or gives rise to (+) FGFR3b homodimer bound to FGF
Heparan Sulphate activates or gives rise to (+) FGFR3b homodimer bound to FGF
SDC2 activates or gives rise to (+) FGFR3b homodimer bound to FGF
FGFR3b homodimer bound to FGF activates or gives rise to (+) Activated FGFR3b homodimer bound to FGF; ADP

Genes (3): CBL, GRB2, SDC2